Caption: Our current work demonstrates that direct activation of Epacs in sensory neurons with the Epac-selective cAMP analogue, 8CPT-AM, subsequently activates Rap1 and Ras small GTPase proteins. However, in capsaicin-sensitive sensory neurons, the ability of the Epac agonist to enhance evoked AP firing and neuropeptide release is mediated by Ras and not Rap1. (Gαs – The Gα stimulatory subunit of heterotrimeric G proteins coupled to seven transmembrane receptors; AC – Adenylyl Cyclase; ATP – Adenosine Triphosphate).
Paper: Epac activation sensitizes rat sensory neurons via activation of Ras. Behzad Shariati, et al. Mol Cell Neurosci. ;70:54-67. PMC4698054, Figure 9
Pathway figure: Epac activation sensitizes rat sensory neurons via activation of Ras
